Argininemia
Source: PathBank, through Pathway Commons. Organism: Homo sapiens.
Genes (14): ARG1, ASL, ASS1, CPS1, GLS2, GLUD1, GOT2, GPT, GPT2, OTC, SLC1A4, SLC1A5, SLC25A12, SLC25A15
Small molecules (23): (N(omega)-L-arginino)succinic acid; 2-oxoglutaric acid; ADP; ATP; L-alanine; L-arginine; L-aspartic acid; L-citrulline; L-glutamic acid; L-glutamine; L-ornithine; NAD(+); NADH; adenosine 5'-monophosphate; ammonia; carbamoyl phosphate; carbon dioxide; fumaric acid; oxaloacetic acid; phosphoric acid; pyruvic acid; urea; water
Pathway Commons derived these pairs by rule from the database's reactions. Any PMIDs belong to those reactions, and may not test the pair.

Relations between its molecules:
- ARG1 catalyses a step that precedes the step catalysed by SLC25A15 [PMID 1008818, 2241902, 2515788, 7649538, 10369256, 12807890 and 3 more].
- ASL catalyses a step that precedes the step catalysed by ARG1 [PMID 1008818, 2241902, 2263616, 2515788, 3463959, 6784763 and 5 more].
- ASS1 catalyses a step that precedes the step catalysed by ASL [PMID 518841, 2263616, 6766737, 6784763, 9256435, 17496144 and 3 more].
- CPS1 catalyses a step that precedes the step catalysed by OTC [PMID 893420, 3782067, 6249820, 6372096, 7248316, 10347186 and 3 more].
- GLS2 catalyses a step that precedes the step catalysed by CPS1 [PMID 3214421, 6249820, 10620514, 11015561]; GLUD1 [PMID 429360, 3214421, 10620514, 11015561, 11903050, 12054821]; GOT2 [PMID 3214421, 4052435, 10620514, 11015561, 26902786, 31422819]; GPT2 [PMID 11863375, 17267261]; GPT [PMID 1931970, 17267261].
- GLUD1 catalyses a step that precedes the step catalysed by CPS1, GPT, GPT2; GOT2 [PMID 429360, 4052435, 11903050, 12054821, 26902786, 31422819].
- GOT2 catalyses a step that precedes the step catalysed by ASS1; GLUD1 [PMID 429360, 4052435, 11903050, 12054821, 26902786, 31422819]; GPT2 [PMID 4052435, 11863375, 17442055, 19360321, 21998747, 26902786 and 1 more]; GPT [PMID 1931970, 17442055, 21998747]; SLC25A12 [PMID 754189, 1973834, 3346220, 4052435, 6930651, 10369257 and 14 more].
- GPT catalyses a step that precedes the step catalysed by GLUD1; GOT2 [PMID 1931970, 17442055, 21998747]; SLC1A4 [PMID 11863375, 14530974].
- GPT2 catalyses a step that precedes the step catalysed by GLUD1; GOT2 [PMID 4052435, 11863375, 17442055, 19360321, 21998747, 26902786 and 1 more]; SLC1A4 [PMID 11863375, 14530974].
- OTC catalyses a step that precedes the step catalysed by SLC25A15 [PMID 6372096, 10369256, 11237854, 12538786, 12807890, 12948741 and 1 more].
- SLC1A4 catalyses a step that precedes the step catalysed by GLS2; GPT2 [PMID 11824937, 11863375, 14502423, 14530974]; GPT [PMID 1931970, 11824937, 11863375, 14502423, 14530974].
- SLC25A12 catalyses a step that precedes the step catalysed by GLUD1; GOT2 [PMID 754189, 1973834, 3346220, 4052435, 6930651, 10369257 and 11 more]; GPT, GPT2 [PMID 11863375, 14598172].
- SLC25A15 catalyses a step that precedes the step catalysed by ASS1 [PMID 518841, 10369256, 12807890, 12948741, 17496144, 18263583 and 2 more]; OTC [PMID 6372096, 10369256, 11237854, 12538786, 12807890, 12948741 and 1 more].
- water is consumed under control of CPS1, GLS2, GLUD1.
- Each of ATP, ammonia, carbon dioxide is consumed under control of CPS1.
- (N(omega)-L-arginino)succinic acid is consumed under control of ASL.
- Each of L-ornithine, carbamoyl phosphate is consumed under control of OTC.
- NAD(+) is consumed under control of GLUD1.
- L-glutamic acid is consumed under control of GLUD1, GOT2, GPT, GPT2.
- L-citrulline is consumed under control of ASS1.
- L-arginine is consumed under control of ARG1.
- L-alanine is consumed under control of GPT, GPT2 [PMID 11863375].
- L-aspartic acid is consumed under control of ASS1, GOT2.
- L-glutamine is consumed under control of GLS2.
- oxaloacetic acid is consumed under control of GOT2.
- 2-oxoglutaric acid is consumed under control of GOT2, GPT, GPT2.
- pyruvic acid is consumed under control of GPT, GPT2.
- water is used to produce 2-oxoglutaric acid, ADP, L-glutamic acid, NADH, ammonia, carbamoyl phosphate, phosphoric acid.
- Each of ATP, ammonia, carbon dioxide is used to produce ADP, carbamoyl phosphate, phosphoric acid.
- (N(omega)-L-arginino)succinic acid is used to produce L-arginine, fumaric acid.
- Each of L-ornithine, carbamoyl phosphate is used to produce L-citrulline.
- NAD(+) is used to produce 2-oxoglutaric acid, NADH, ammonia.
- L-glutamic acid is used to produce 2-oxoglutaric acid, L-alanine, L-aspartic acid, NADH, ammonia.
- L-citrulline is used to produce (N(omega)-L-arginino)succinic acid, adenosine 5'-monophosphate.
- L-arginine is used to produce L-ornithine, urea.
- L-alanine is used to produce L-glutamic acid, pyruvic acid.
- L-aspartic acid is used to produce (N(omega)-L-arginino)succinic acid, L-glutamic acid, adenosine 5'-monophosphate, oxaloacetic acid.
- L-glutamine is used to produce L-glutamic acid, ammonia.
- oxaloacetic acid is used to produce 2-oxoglutaric acid, L-aspartic acid.
- 2-oxoglutaric acid is used to produce L-glutamic acid, oxaloacetic acid, pyruvic acid.
- pyruvic acid is used to produce 2-oxoglutaric acid, L-alanine.
- ARG1 controls production of L-ornithine; urea [PMID 1008818, 2241902, 2515788, 7649538, 16141327].
- ASL controls production of L-arginine, fumaric acid.
- ASS1 controls production of (N(omega)-L-arginino)succinic acid, adenosine 5'-monophosphate.
- CPS1 controls production of ADP, carbamoyl phosphate, phosphoric acid.
- GLS2 controls production of L-glutamic acid; ammonia [PMID 17267261].
- GLUD1 controls production of 2-oxoglutaric acid, NADH, ammonia.
- GOT2 controls production of 2-oxoglutaric acid, L-aspartic acid, L-glutamic acid, oxaloacetic acid.
- Each of GPT, GPT2 controls production of 2-oxoglutaric acid, L-glutamic acid, pyruvic acid; L-alanine [PMID 11863375].
- OTC controls production of L-citrulline [PMID 6372096, 12538786].
- water reacts with ATP, L-glutamic acid, L-glutamine, NAD(+), ammonia; carbon dioxide [PMID 7011879, 7574487, 7672338, 10677517, 10938543, 11101628 and 10 more].
- ATP reacts with ammonia, carbon dioxide.
- L-ornithine reacts with carbamoyl phosphate.
- NAD(+) reacts with L-glutamic acid.
- L-glutamic acid reacts with oxaloacetic acid, pyruvic acid.
- ammonia reacts with carbon dioxide.
- L-citrulline reacts with L-aspartic acid.
- Each of L-alanine, L-aspartic acid reacts with 2-oxoglutaric acid.
- SLC1A4 controls transport of the chemical L-alanine [PMID 14502423, 14530974].
- SLC1A5 controls transport of the chemical L-glutamine [PMID 14530974].
- SLC25A12 controls transport of the chemical L-aspartic acid, L-glutamic acid.
- SLC25A15 controls transport of the chemical L-ornithine; L-citrulline [PMID 14598172].